Reaction: 3 NADPH + 3 O2 + 9beta-Pimara-7,15-diene <-> 4 H2O + 3 NADP+ + 9beta-Pimara-7,15-dien-19-oate (SABIO-RK)
MetaNetX Reaction: MNXR172246

Oryza sativa: 9beta-pimara-7,15-diene oxidase (EC 1.14.14.111).
  NADPH + O2 + 9beta-Pimara-7,15-diene => 9beta-Pimara-7,15-dien-19-oate + H2O + NADP+; recombinant; pH 8; kcat 46 ± 2 s^-1, Km(9beta-Pimara-7,15-diene) 2e-06 ± 5e-07 M, concentration(NADPH) 5e-05 M, kcat/Km(9beta-Pimara-7,15-diene) 2.3e+07 M^-1 s^-1, concentration(9beta-Pimara-7,15-diene) 1e-06 to 0.00024 M, concentration(unknown compound) 1.65e-07 M
Also curated for: Oryza sativa EC 1.14.14.111 9beta-pimara-7,15-diene oxidase (PMID 21175892).